Organism: Homo sapiens

Regulation collected from pathway and interaction resources:
1. CFL1 (Cofilin-1) activates or inhibits [this gene product] [Adhesome, BioGRID, HINT, HPRD, IntAct, SPIKE, Wang; PMID 10436159, 10592173, 12361576, 12963706, 15220930, 16278681, 17853892, 19424295, 20133759, 9655398, 23093407, 17500066, 23082153, 27153537, 11340065, 11418599, 11925442, 16456544, 16713569]
2. AURKA (Aurora kinase A) activates [this gene product] [PhosphoSite, SIGNOR, Sparser, iPTMnet; PMID 10559936, 10652353, 11784854, 15660133, 16219803, 16641196, 18332102, 20696146, 21693580, 22214762, 23934191, 25486435, 25714010, 27153537, 29058761, 22864622, 28445157, 25090971]
3. PAK1 (Serine/threonine-protein kinase PAK 1) activates [this gene product] [ACSN, Adhesome, CA1, Cui2007, HPRD, HPRD-phos, IntAct, KEGG, KEGG-MEDICUS, Kinexus, NCI-PID, PhosphoNetworks, PhosphoPoint, PhosphoSite, REACH, Reactome, SIGNOR, Sparser, Wang, dbPTM, iPTMnet, phosphoELM; PMID 10461188, 10559936, 10613909, 11018042, 11340065, 11413130, 11950587, 17522712, 22154077, 10592173, 10652353, 15660133, 11784854, 17981134, 19228372, 22458949, 25721396, 32331276]
4. ROCK1 (Rho-associated protein kinase 1) activates [this gene product] [ACSN, Adhesome, Cui2007, HPRD, HPRD-phos, KEGG, Kinexus, PhosphoPoint, PhosphoSite, REACH, SIGNOR, SPIKE, Sparser, Wang, dbPTM, iPTMnet, phosphoELM; PMID 10461188, 10559936, 10613909, 11018042, 11340065, 11413130, 11950587, 12778124, 17522712, 22154077, 10436159, 10592173, 10652353, 15660133, 23601011, 26169470]
5. ROCK2 (Rho-associated protein kinase 2) activates [this gene product] [ACSN, CA1, Cui2007, HPRD, PhosphoPoint, PhosphoSite, REACH, Sparser, Wang, phosphoELM; PMID 10461188, 10559936, 10613909, 11018042, 11340065, 11413130, 11950587, 12778124, 17522712, 22154077, 10436159, 10652353, 12919678, 23601011]
6. PAK4 (Serine/threonine-protein kinase PAK 4) activates [this gene product] [ACSN, HINT, HPRD, KEGG, PhosphoPoint, PhosphoSite, REACH, RLIMS-P, Sparser, Wang; PMID 10461188, 10559936, 10613909, 11018042, 11340065, 11413130, 11950587, 17522712, 22154077, 32585314, 16641196, 28007610, 32331276]
7. CDC42BPA (Serine/threonine-protein kinase MRCK alpha) activates [this gene product] [ACSN, HPRD, HPRD-phos, PhosphoPoint, PhosphoSite, SIGNOR, SPIKE, iPTMnet, phosphoELM; PMID 10461188, 10559936, 10613909, 11018042, 11340065, 11413130, 11950587, 17522712, 22154077, 10652353]
8. [this gene product] ([this gene product]) acts on [this gene product] [HINT, HPRD, HPRD-phos, iPTMnet; PMID 10559936, 27153537, 8980133, 17192257, 18669648, 18691976, 18707149, 19413330, 19664994]
9. LIMK2 (LIM domain kinase 2) acts on [this gene product] [BioGRID, HINT, HPRD, PhosphoPoint; PMID 9089416, 33961781, 8980133]
10. MAPKAPK2 (MAP kinase-activated protein kinase 2) activates [this gene product] [Kinexus, PhosphoSite, REACH, RLIMS-P, SIGNOR, SPIKE, Wang, dbPTM, iPTMnet; PMID 16456544, 21297993, 25134715]
11. PAK6 (Serine/threonine-protein kinase PAK 6) activates [this gene product] [PhosphoSite, REACH, RLIMS-P, SIGNOR, Sparser, Wang, iPTMnet; PMID 25714010, 26375402, 28007610]
12. SSH1 (Protein phosphatase Slingshot homolog 1) inhibits [this gene product] [Adhesome, DEPOD, IntAct, SIGNOR; PMID 11832213, 15660133, 23153585]
13. LATS1 (Serine/threonine-protein kinase LATS1) acts on [this gene product] [HPRD, PhosphoPoint, SPIKE; PMID 15220930, 17145710]
14. PAK2 (Serine/threonine-protein kinase PAK 2) activates [this gene product] [HPRD, Lit-BM-17, SPIKE, Wang; PMID 16837009, 17145710]
15. BMPR2 (Bone morphogenetic protein receptor type-2) acts on [this gene product] [HPRD, PhosphoPoint; PMID 12963706]
16. CAMK4 (Calcium/calmodulin-dependent protein kinase type IV) acts on [this gene product] [REACH, iPTMnet; PMID 19696021]
17. CASP3 (Caspase-3) activates [this gene product] [NCI-PID, Wang; PMID 15189451]
18. MAPK14 (Mitogen-activated protein kinase 14) acts on [this gene product] [HPRD, PhosphoSite, SPIKE, iPTMnet, phosphoELM; PMID 16456544]
19. PTPRG (Receptor-type tyrosine-protein phosphatase gamma) inhibits [this gene product] [SIGNOR; PMID 25624455]
20. RNF6 (E3 ubiquitin-protein ligase RNF6) inhibits [this gene product] [SIGNOR; PMID 16204183]
21. Signalling regulators without a cited paper, each activates [this gene product]: MAPK1, PAK3, PAK5, VEGFA [Wang]
22. hsa-miR-143 targets the mRNA of [this gene product] [miRTarBase, ncRDeathDB; PMID 25003638]
23. hsa-miR-143* targets the mRNA of [this gene product] [ncRDeathDB; PMID 25003638]
24. hsa-miR-20;hsa-miR-20a targets the mRNA of [this gene product] [miRTarBase; PMID 24858712]
25. hsa-miR-27a targets the mRNA of [this gene product] [miRTarBase; PMID 37884644]
26. Small molecules without a cited paper, each acts on [this gene product]: 10113978, 123631, 216239, 3062316 [CancerDrugsDB]
27. Phosphorylation at Ser298 by [this gene product] [HPRD, KEA, PhosphoSite, phosphoELM; PMID 17192257, 18691976, 19413330]
28. Phosphorylation at Ser307 by AURKA [PhosphoSite, SIGNOR, Sparser; PMID 22864622, 28445157, 22214762]
29. Phosphorylation at Ser310 by [this gene product] [HPRD, KEA, PhosphoSite, phosphoELM; PMID 17192257, 18669648, 18691976, 18707149, 19413330, 19664994]; MAPK14 [HPRD, PhosphoSite, phosphoELM]
30. Phosphorylation at Ser323 by MAPKAPK2 [KEA, PhosphoSite, REACH, SIGNOR, dbPTM; PMID 16456544, 25134715]
31. Dephosphorylation at Tyr507 by PTPRG [SIGNOR; PMID 25624455]
32. Phosphorylation at Tyr507 by PTPRG [SIGNOR; PMID 25624455]
33. Dephosphorylation at Thr508 by SSH1 [DEPOD; PMID 15660133]
34. Phosphorylation at Thr508 by PAK1 [HPRD, KEA, NCI-PID, PhosphoNetworks, PhosphoSite, REACH, Reactome, SIGNOR, Sparser, dbPTM, phosphoELM; PMID 10559936, 10652353, 11340065, 15660133, 11784854, 17981134, 19228372, 22458949, 25721396, 32331276]; ROCK1 [HPRD, KEA, PhosphoSite, REACH, SIGNOR, Sparser, dbPTM, phosphoELM; PMID 10559936, 10652353, 11340065, 15660133, 23601011, 26169470]; ROCK2 [HPRD, KEA, PhosphoSite, REACH, Sparser, phosphoELM; PMID 10559936, 10652353, 11340065, 12919678, 23601011]; CDC42BPA [HPRD, KEA, PhosphoSite, SIGNOR, phosphoELM; PMID 10559936, 10652353, 11340065]; PAK6 [PhosphoSite, REACH, RLIMS-P, SIGNOR, Sparser; PMID 25714010, 26375402, 28007610]; PAK4 [PhosphoSite, REACH, RLIMS-P, Sparser; PMID 16641196, 28007610, 32331276]; AURKA [PhosphoSite]
35. Binding partners, no direction known: C22orf15 [HINT, HuRI; PMID 33961781]

Intercellular roles and location: intracellular, receptor
NetPath pathways: Leptin

Target: LIMK1
Identifier: P53667
Protein name: LIM domain kinase 1